frizzled related
Organism: Homo sapiens
Source: HGNC, functional category of intercellular communication
Parent category: ligand regulator

Members (5):
1. FRZB, SFRP1, SFRP2, SFRP4, SFRP5